cypermethrin
Musca domestica, Comparative Toxicogenomics Database, MeSH C017160

Interactions in context:
- cypermethrin promotes the reaction [Carbaryl results in decreased activity of ACHE protein] (PMID 27988393)
- cypermethrin promotes the reaction [Chlorpyrifos results in decreased activity of ACHE protein] (PMID 27988393)
- cypermethrin promotes the reaction [Malathion results in decreased activity of ACHE protein] (PMID 27988393)
- cypermethrin promotes the reaction [Monocrotophos results in decreased activity of ACHE protein] (PMID 27988393)
- cypermethrin promotes the reaction [triazophos results in decreased activity of ACHE protein] (PMID 27988393)
- PARA gene mutant form results in decreased susceptibility to cypermethrin (PMID 29183579)
